# SKA complex
Type: complex
Organism: Homo sapiens
Identifier: SIGNOR-C364
Members: SKA3, SKA2, SKA1

Curated causal relations that act on it:
SKA1 (SKA complex subunit 1) is a component of SKA complex (complex).
  Evidence (PMID 22483620; in vitro): We show that the structure of the Ska core complex is a W-shaped dimer of coiled coils, formed by intertwined interactions between Ska1, Ska2, and Ska3.

SKA2 (Spindle and kinetochore-associated protein 2) is a component of SKA complex (complex).
  Evidence (PMID 22483620; in vitro): We show that the structure of the Ska core complex is a W-shaped dimer of coiled coils, formed by intertwined interactions between Ska1, Ska2, and Ska3.

SKA3 (Spindle and kinetochore-associated protein 3) is a component of SKA complex (complex).
  Evidence (PMID 22483620; in vitro): We show that the structure of the Ska core complex is a W-shaped dimer of coiled coils, formed by intertwined interactions between Ska1, Ska2, and Ska3.